Pathway: oxidative phosphorylation
Organism: Chlamydomonas reinhardtii (Chlamydomonas smithii)

Class: Energy metabolism

Member: Cytochrome c oxidase subunit 1, gene COX1, UniProt P08681, EC 7.1.1.9
  4 Fe(II)-[cytochrome c] + O2 + 8 H(+)(in) => 4 Fe(III)-[cytochrome c] + 2 H2O + 4 H(+)(out) [RHEA:11436]
  Cofactors: heme, Cu cation
  Location: Mitochondrion inner membrane; Multi-pass membrane protein
  Function: Component of the cytochrome c oxidase, the last enzyme in the mitochondrial electron transport chain which drives oxidative phosphorylation. The respiratory chain contains 3 multisubunit complexes succinate dehydrogenase (complex II, CII), ubiquinol-cytochrome c oxidoreductase (cytochrome b-c1 complex, complex III, CIII) and cytochrome c oxidase (complex IV, CIV), that cooperate to transfer electrons derived from NADH and succinate to molecular oxygen, creating an electrochemical gradient over the inner membrane that drives transmembrane transport and the ATP synthase. Cytochrome c oxidase is the component of the respiratory chain that catalyzes the reduction of oxygen to water. Electrons originating from reduced cytochrome c in the intermembrane space (IMS) are transferred via the dinuclear copper A center (CU(A)) of subunit 2 and heme A of subunit 1 to the active site in subunit 1, a binuclear center (BNC) formed by heme A3 and copper B (CU(B)). The BNC reduces molecular oxygen to 2 water molecules using 4 electrons from cytochrome c in the IMS and 4 protons from the mitochondrial matrix.
  Evidence for the pathway: by similarity
